# STAT5B (signal transducer and activator of transcription 5B)

Organism: Homo sapiens
Source: OmniPath curated transcription factor targets

Targets, with the resources that list them (12):
- BCL2L1 (BCL2 like 1): CollecTRI, DoRothEA, ExTRI, KEGG, KEGG-MEDICUS, TFactS, TRRUST; PMID 11756417, 20585448, 22729867
- BCL6 (BCL6 transcription repressor): ARACNe-GTEx, CollecTRI, DoRothEA, GEREDB, RegNetwork, TFactS, TRED, TRRUST; PMID 15711548, 16819511
- CCND1 (cyclin D1): CollecTRI, DoRothEA, ExTRI, GEREDB, KEGG, RegNetwork, TFactS, TRED, TRRUST; PMID 14645506, 16155412, 18550772, 23504816
- CEL (carboxyl ester lipase): CollecTRI, DoRothEA, RegNetwork, TRED, TRRUST; PMID 9841868
- ESR1 (estrogen receptor 1): CollecTRI, DoRothEA, ExTRI, KEGG, RegNetwork, TFactS, TRED, TRRUST; PMID 11682625, 11731618
- ESR2 (estrogen receptor 2): CollecTRI, DoRothEA, KEGG, RegNetwork, TRED, TRRUST; PMID 11731618
- IFNG (interferon gamma): CollecTRI, CytReg, DoRothEA, RegNetwork, TRED, TRRUST; PMID 12759422, 15528362
- IGF1 (insulin like growth factor 1): CollecTRI, DoRothEA, DoRothEA-A, ExTRI, GEREDB, HTRI, HTRIdb, KEGG, KEGG-MEDICUS, RegNetwork, TFactS, TRED, TRRUST; PMID 11517160, 12682066, 14532269, 15677453, 16141355, 17509524, 18276757, 20139685 and 5 more
- IL2 (interleukin 2): CollecTRI, ExTRI, KEGG-MEDICUS; PMID 10022878
- OSM (oncostatin M): CollecTRI, CytReg, DoRothEA, DoRothEA-A, PAZAR, RegNetwork, TFactS, TRED, TRRD; PMID 10556323, 8605875
- PIM1 (Pim-1 proto-oncogene, serine/threonine kinase): DoRothEA, KEGG, KEGG-MEDICUS, RegNetwork, TRED
- PIM2 (Pim-2 proto-oncogene, serine/threonine kinase): KEGG-MEDICUS
